Pathway: 5,6,7,8-tetrahydromethanopterin biosynthesis
Organism: Pyrococcus furiosus (strain ATCC 43587 / DSM 3638 / JCM 8422 / Vc1)

Class: Cofactor biosynthesis

Member: GTP cyclohydrolase MptA, gene mptA (PF1832), UniProt Q8TZZ2, EC 3.5.4.39
  GTP + H2O = 7,8-dihydroneopterin 2',3'-cyclic phosphate + formate + diphosphate + H(+) [RHEA:25860]
  Cofactors: Fe(2+)
  Evidence for the pathway: by sequence model
